Curated chemical-gene interactions, Comparative Toxicogenomics Database
Organism: Chrysemys picta

Interactions in context:
- the compound inhibits the reaction [[6-fluorotestosterone co-treated with Norgestrel] binds to and results in increased activity of AR protein] (PMID 33049310)
- the compound binds to and results in increased activity of ESR1 protein (PMID 33049310)

Compound: fenamiphos (MeSH C002698)
